# Nfic (nuclear factor I/C)

Organism: Mus musculus
Source: TRRUST v2
Content: regulatory links found by sentence-based text mining and checked by hand

Activated targets (3):
- Col1a1 (collagen, type I, alpha 1): PMID 7768510
- Dspp (dentin sialophosphoprotein): PMID 22228435, 22447851
- Klf4 (Kruppel-like transcription factor 4 (gut)): PMID 25138274

Repressed targets (3):
- Mt1 (metallothionein 1): PMID 11444530, 22228435
- Pdgfa (platelet derived growth factor, alpha): PMID 19752192
- Pdgfra (platelet derived growth factor receptor, alpha polypeptide): PMID 19752192

Targets, direction not stated (5):
- Ccl2 (C-C motif chemokine ligand 2): PMID 11164890
- Mbp (myelin basic protein): PMID 1690988
- Fam89b (family with sequence similarity 89, member B): PMID 9056636
- Gfap (glial fibrillary acidic protein): PMID 23832770
- Hgf (hepatocyte growth factor): PMID 10860846
